A drug group

Class
- Antibacterial
- DG01710  beta-Lactam antibiotic
- DG01714  Cephalosporin skeleton group
- DG01488  Cephem

The drug group described above: Cefpimizole
KEGG drug group DG01207

Members
- D03427  Cefpimizole (USAN/INN)
- D01568  Cefpimizole sodium (JAN/USAN)
